Membrane Lipid Metabolism in Escherichia coli KO11FL
Subsystem of iEKO11_1354, a genome-scale metabolic model of Escherichia coli KO11FL. It holds 52 reactions and 14 genes.

- Butanoyl-CoA + FAD ⇌ Crotonoyl-CoA + FADH2 in the cytosol. Acyl-CoA dehydrogenase (butanoyl-CoA) (EC 1.3.99.3, 1.3.8.1, 1.3.99.-, 1.3.3.6, 1.3.8.7), encoded by EKO11_3680.
- (S)-3-Hydroxybutanoyl-CoA ⇌ Crotonoyl-CoA + H2O in the cytosol. 3-hydroxyacyl-CoA dehydratase (3-hydroxybutanoyl-CoA) (EC 4.2.1.150, 4.2.1.17, 4.2.1.55), encoded by EKO11_4513 or EKO11_1425.
- FAD + Hexanoyl-CoA (n-C6:0CoA) ⇌ FADH2 + Trans-Hex-2-enoyl-CoA in the cytosol. Acyl-CoA dehydrogenase (hexanoyl-CoA) (EC 1.3.99.3), encoded by EKO11_3680.
- (S)-3-Hydroxyhexanoyl-CoA ⇌ H2O + Trans-Hex-2-enoyl-CoA in the cytosol. 3-hydroxyacyl-CoA dehydratase (3-hydroxyhexanoyl-CoA) (EC 4.2.1.17, 4.2.1.74), encoded by EKO11_4513 or EKO11_1425.
- FAD + Octanoyl-CoA (n-C8:0CoA) ⇌ FADH2 + Trans-Oct-2-enoyl-CoA in the cytosol. Acyl-CoA dehydrogenase (octanoyl-CoA) (EC 1.3.99.3, 1.3.99.-, 1.3.3.6, 1.3.8.8, 1.3.8.7), encoded by EKO11_3680.
- (S)-3-Hydroxyoctanoyl-CoA ⇌ H2O + Trans-Oct-2-enoyl-CoA in the cytosol. 3-hydroxyacyl-CoA dehydratase (3-hydroxyoctanoyl-CoA) (EC 4.2.1.17, 4.2.1.74), encoded by EKO11_4513 or EKO11_1425.
- Decanoyl-CoA (n-C10:0CoA) + FAD ⇌ Trans-Dec-2-enoyl-CoA + FADH2 in the cytosol. Acyl-CoA dehydrogenase (decanoyl-CoA) (EC 1.3.99.3), encoded by EKO11_3680.
- (S)-3-Hydroxydecanoyl-CoA ⇌ Trans-Dec-2-enoyl-CoA + H2O in the cytosol. 3-hydroxyacyl-CoA dehydratase (3-hydroxydecanoyl-CoA) (EC 4.2.1.17, 4.2.1.74), encoded by EKO11_4513 or EKO11_1425.
- Dodecanoyl-CoA (n-C12:0CoA) + FAD ⇌ Trans-Dodec-2-enoyl-CoA + FADH2 in the cytosol. Acyl-CoA dehydrogenase (dodecanoyl-CoA) (EC 1.3.99.3, 1.3.99.-, 1.3.3.6, 1.3.8.8, 1.3.8.7), encoded by EKO11_3680.
- (S)-3-Hydroxydodecanoyl-CoA ⇌ Trans-Dodec-2-enoyl-CoA + H2O in the cytosol. 3-hydroxyacyl-CoA dehydratase (3-hydroxydodecanoyl-CoA) (EC 4.2.1.17, 4.2.1.74), encoded by EKO11_4513 or EKO11_1425.
- FAD + Tetradecanoyl-CoA (n-C14:0CoA) ⇌ FADH2 + Trans-Tetradec-2-enoyl-CoA in the cytosol. Acyl-CoA dehydrogenase (tetradecanoyl-CoA) (EC 1.3.99.3, 1.3.8.9, 1.3.99.-, 1.3.3.6, 1.3.8.8, 1.3.8.7), encoded by EKO11_3680.
- Tetradecenoyl-CoA (n-C14:1CoA) ⇌ Trans-Tetradec-2-enoyl-CoA in the cytosol. 3-cis-2-trans-enoyl-CoA isomerase (EC 5.3.3.8), encoded by EKO11_4513.
- (S)-3-Hydroxytetradecanoyl-CoA ⇌ H2O + Trans-Tetradec-2-enoyl-CoA in the cytosol. 3-hydroxyacyl-CoA dehydratase (3-hydroxytetradecanoyl-CoA) (EC 4.2.1.17, 4.2.1.74), encoded by EKO11_4513 or EKO11_1425.
- FAD + Stearoyl-CoA (n-C18:0CoA) ⇌ FADH2 + Trans-Octadec-2-enoyl-CoA in the cytosol. Acyl-CoA dehydrogenase (octadecanoyl-CoA), encoded by EKO11_3680.
- Octadecenoyl-CoA (n-C18:1CoA) ⇌ Trans-Octadec-2-enoyl-CoA in the cytosol. 3-cis-2-trans-enoyl-CoA isomerase (EC 5.3.3.8), encoded by EKO11_4513.
- (S)-3-Hydroxyoctadecanoyl-CoA ⇌ H2O + Trans-Octadec-2-enoyl-CoA in the cytosol. 3-hydroxyacyl-CoA dehydratase (3-hydroxyoctadecanoyl-CoA) (EC 4.2.1.134, 4.2.1.17), encoded by EKO11_4513 or EKO11_1425.
- Hexadecenoyl-CoA (n-C16:1CoA) ⇌ Trans-Hexadec-2-enoyl-CoA in the cytosol. 3-cis-2-trans-enoyl-CoA isomerase (EC 5.3.3.8), encoded by EKO11_4513.
- FAD + Palmitoyl-CoA (n-C16:0CoA) ⇌ FADH2 + Trans-Hexadec-2-enoyl-CoA in the cytosol. Acyl-CoA dehydrogenase (hexadecanoyl-CoA) (EC 1.3.99.3, 1.3.8.9, 1.3.99.-, 1.3.3.6, 1.3.8.8, 1.3.8.7), encoded by EKO11_3680.
- (S)-3-Hydroxyhexadecanoyl-CoA ⇌ H2O + Trans-Hexadec-2-enoyl-CoA in the cytosol. 3-hydroxyacyl-CoA dehydratase (3-hydroxyhexadecanoyl-CoA) (EC 4.2.1.17, 4.2.1.74), encoded by EKO11_4513 or EKO11_1425.
- Hexadecenoyl-CoA (n-C16:1CoA) → Trans-Hexadec-2-enoyl-CoA in the cytosol. 3-cis-2-trans-enoyl-CoA isomerase (EC 5.3.3.8), encoded by EKO11_4513.
- Tetradecenoyl-CoA (n-C14:1CoA) → Trans-Tetradec-2-enoyl-CoA in the cytosol. 3-cis-2-trans-enoyl-CoA isomerase (EC 5.3.3.8), encoded by EKO11_4513.
- Octadecenoyl-CoA (n-C18:1CoA) → Trans-Octadec-2-enoyl-CoA in the cytosol. 3-cis-2-trans-enoyl-CoA isomerase (EC 5.3.3.8), encoded by EKO11_4513.
- 2 Acetyl-CoA ⇌ Acetoacetyl-CoA + CoA in the cytosol. Acetyl-CoA C-acetyltransferase (EC 2.3.1.9), encoded by EKO11_1424 or EKO11_4514.
- Acetoacetyl-CoA + H+ + NADH ⇌ (S)-3-Hydroxybutanoyl-CoA + NAD+ in the cytosol. 3-hydroxyacyl-CoA dehydrogenase (acetoacetyl-CoA) (EC 1.1.1.35), encoded by EKO11_4513 or EKO11_1425.
- (S)-3-Hydroxybutanoyl-CoA + NAD+ → Acetoacetyl-CoA + H+ + NADH in the cytosol. 3-hydroxyacyl-CoA dehydrogenase (acetoacetyl-CoA) (EC 1.1.1.35), encoded by EKO11_4513 or EKO11_1425.
- Acetyl-CoA + Butanoyl-CoA ⇌ 3-Oxohexanoyl-CoA + CoA in the cytosol. Acetyl-CoA C-acyltransferase (butanoyl-CoA) (r) (EC 2.3.1.9, 2.3.1.16), encoded by EKO11_1424 or EKO11_4514.
- 3-Oxohexanoyl-CoA + H+ + NADH ⇌ (S)-3-Hydroxyhexanoyl-CoA + NAD+ in the cytosol. 3-hydroxyacyl-CoA dehydrogenase (3-oxohexanoyl-CoA) (EC 1.1.1.35, 1.1.1.211), encoded by EKO11_4513 or EKO11_1425.
- (S)-3-Hydroxyhexanoyl-CoA + NAD+ → 3-Oxohexanoyl-CoA + H+ + NADH in the cytosol. 3-hydroxyacyl-CoA dehydrogenase (3-oxohexanoyl-CoA) (EC 1.1.1.35, 1.1.1.211), encoded by EKO11_4513 or EKO11_1425.
- Acetyl-CoA + Hexanoyl-CoA (n-C6:0CoA) ⇌ 3-Oxooctanoyl-CoA + CoA in the cytosol. Acetyl-CoA C-acyltransferase (hexanoyl-CoA) (r) (EC 2.3.1.9), encoded by EKO11_1424 or EKO11_4514.
- 3-Oxooctanoyl-CoA + H+ + NADH ⇌ (S)-3-Hydroxyoctanoyl-CoA + NAD+ in the cytosol. 3-hydroxyacyl-CoA dehydrogenase (3-oxooctanoyl-CoA) (EC 1.1.1.35, 1.1.1.211), encoded by EKO11_4513 or EKO11_1425.
- (S)-3-Hydroxyoctanoyl-CoA + NAD+ → 3-Oxooctanoyl-CoA + H+ + NADH in the cytosol. 3-hydroxyacyl-CoA dehydrogenase (3-oxooctanoyl-CoA) (EC 1.1.1.35, 1.1.1.211), encoded by EKO11_1425 or EKO11_4513.
- Acetyl-CoA + Octanoyl-CoA (n-C8:0CoA) ⇌ 3-Oxodecanoyl-CoA + CoA in the cytosol. Acetyl-CoA C-acyltransferase (octanoyl-CoA) (r) (EC 2.3.1.9, 2.3.1.16), encoded by EKO11_1424 or EKO11_4514.
- 3-Oxodecanoyl-CoA + H+ + NADH ⇌ (S)-3-Hydroxydecanoyl-CoA + NAD+ in the cytosol. 3-hydroxyacyl-CoA dehydrogenase (3-oxodecanoyl-CoA) (EC 1.1.1.35, 1.1.1.211), encoded by EKO11_4513 or EKO11_1425.
- (S)-3-Hydroxydecanoyl-CoA + NAD+ → 3-Oxodecanoyl-CoA + H+ + NADH in the cytosol. 3-hydroxyacyl-CoA dehydrogenase (3-oxodecanoyl-CoA) (EC 1.1.1.35, 1.1.1.211), encoded by EKO11_4513 or EKO11_1425.
- Acetyl-CoA + Decanoyl-CoA (n-C10:0CoA) ⇌ 3-Oxododecanoyl-CoA + CoA in the cytosol. Acetyl-CoA C-acyltransferase (decanoyl-CoA) (r) (EC 2.3.1.9), encoded by EKO11_1424 or EKO11_4514.
- 3-Oxododecanoyl-CoA + H+ + NADH ⇌ (S)-3-Hydroxydodecanoyl-CoA + NAD+ in the cytosol. 3-hydroxyacyl-CoA dehydrogenase (3-oxododecanoyl-CoA) (EC 1.1.1.35, 1.1.1.211), encoded by EKO11_4513 or EKO11_1425.
- (S)-3-Hydroxydodecanoyl-CoA + NAD+ → 3-Oxododecanoyl-CoA + H+ + NADH in the cytosol. 3-hydroxyacyl-CoA dehydrogenase (3-oxododecanoyl-CoA) (EC 1.1.1.35, 1.1.1.211), encoded by EKO11_4513 or EKO11_1425.
- Acetyl-CoA + Dodecanoyl-CoA (n-C12:0CoA) ⇌ 3-Oxotetradecanoyl-CoA + CoA in the cytosol. Acetyl-CoA C-acyltransferase (dodecanoyl-CoA) (r) (EC 2.3.1.9, 2.3.1.16), encoded by EKO11_1424 or EKO11_4514.
- 3-Oxotetradecanoyl-CoA + H+ + NADH ⇌ (S)-3-Hydroxytetradecanoyl-CoA + NAD+ in the cytosol. 3-hydroxyacyl-CoA dehydrogenase (3-oxotetradecanoyl-CoA) (EC 1.1.1.35, 1.1.1.211), encoded by EKO11_4513 or EKO11_1425.
- (S)-3-Hydroxytetradecanoyl-CoA + NAD+ → 3-Oxotetradecanoyl-CoA + H+ + NADH in the cytosol. 3-hydroxyacyl-CoA dehydrogenase (3-oxotetradecanoyl-CoA) (EC 1.1.1.35, 1.1.1.211), encoded by EKO11_4513 or EKO11_1425.
- Acetyl-CoA + Tetradecanoyl-CoA (n-C14:0CoA) ⇌ 3-Oxohexadecanoyl-CoA + CoA in the cytosol. Acetyl-CoA C-acyltransferase (tetradecanoyl-CoA) (r) (EC 2.3.1.9, 2.3.1.16, 2.3.1.155), encoded by EKO11_1424 or EKO11_4514.
- 3-Oxohexadecanoyl-CoA + H+ + NADH ⇌ (S)-3-Hydroxyhexadecanoyl-CoA + NAD+ in the cytosol. 3-hydroxyacyl-CoA dehydrogenase (3-oxohexadecanoyl-CoA) (EC 1.1.1.35, 1.1.1.211), encoded by EKO11_4513 or EKO11_1425.
- (S)-3-Hydroxyhexadecanoyl-CoA + NAD+ → 3-Oxohexadecanoyl-CoA + H+ + NADH in the cytosol. 3-hydroxyacyl-CoA dehydrogenase (3-oxohexadecanoyl-CoA) (EC 1.1.1.35, 1.1.1.211), encoded by EKO11_4513 or EKO11_1425.
- 3-Oxooctadecanoyl-CoA + CoA ⇌ Acetyl-CoA + Palmitoyl-CoA (n-C16:0CoA) in the cytosol. Acetyl-CoA acyltransferase (hexadecanoyl-CoA), (r), encoded by EKO11_1424 or EKO11_4514.
- Acetyl-CoA + ATP + Bicarbonate → ADP + H+ + Malonyl CoA + Phosphate in the cytosol. Acetyl-CoA carboxylase (EC 6.4.1.2), encoded by EKO11_3733 and EKO11_1449 and EKO11_0470 and EKO11_0469.
- Acyl carrier protein + Malonyl CoA ⇌ CoA + Malonyl-[acyl-carrier protein] in the cytosol. Malonyl-CoA-ACP transacylase (EC 2.3.1.85, 2.3.1.86, 2.3.1.0, 2.3.1.39, 2.3.1.-), encoded by acpP and EKO11_2742.
- Acetyl-ACP + H+ + Malonyl-[acyl-carrier protein] → Acyl carrier protein + Acetoacetyl-ACP + CO2 in the cytosol. Beta-ketoacyl-ACP synthase (EC 2.3.1.180, 2.3.1.85, 2.3.1.86, 2.3.1.179, 2.3.1.-, 2.3.1.41), encoded by EKO11_1442 or EKO11_2739.
- Acyl carrier protein + Acetyl-CoA ⇌ Acetyl-ACP + CoA in the cytosol. Acetyl-CoA ACP transacylase (EC 2.3.1.180, 2.3.1.85, 2.3.1.86, 2.3.1.179, 2.3.1.-, 2.3.1.38, 2.3.1.41), encoded by acpP and EKO11_2743.
- Acetyl-CoA + H+ + Malonyl-[acyl-carrier protein] → Acetoacetyl-ACP + CO2 + CoA in the cytosol. Beta-ketoacyl-ACP synthase (2) (EC 2.3.1.180), encoded by EKO11_2743.
- H+ + Malonyl-[acyl-carrier protein] → Acetyl-ACP + CO2 in the cytosol. Malonyl-ACP decarboxylase (EC 4.1.1.87), encoded by EKO11_1442.
- 3-Oxooctadecanoyl-CoA + H+ + NADH ⇌ (S)-3-Hydroxyoctadecanoyl-CoA + NAD+ in the cytosol. 3-hydroxyacyl-CoA dehydrogenase (3-oxooctadecanoyl-CoA), peroxisomal (EC 1.1.1.35), encoded by EKO11_4513 or EKO11_1425.
- (S)-3-Hydroxyoctadecanoyl-CoA + NAD+ → 3-Oxooctadecanoyl-CoA + H+ + NADH in the cytosol. 3-hydroxyacyl-CoA dehydrogenase (3-oxooctadecanoyl-CoA) (EC 1.1.1.35), encoded by EKO11_4513 or EKO11_1425.

Genes: EKO11_1424, EKO11_4514, EKO11_3733, EKO11_1449, EKO11_0470, EKO11_0469, EKO11_3680, acpP, EKO11_2743, EKO11_4513, EKO11_1425, EKO11_1442, EKO11_2739, EKO11_2742